tetrapyrrole biosynthesis II (from glycine)

Organism: Homo sapiens
Source: HumanCyc 17.1

Steps:
1. glycine + succinyl-CoA + H+ => coenzyme A + 5-amino-levulinate + CO2 (EC 2.3.1.37; 5-AMINOLEVULINIC-ACID-SYNTHASE-RXN)
   enzyme: 5 aminolevulinic acid synthase erythroid specific mitochondrial precursor, gene not recorded
   enzyme: 5-aminolevulinate synthase, erythroid-specific, mitochondrial, encoded by ALAS2; located in mitochondrion
   enzyme: 5-aminolevulinate synthase, nonspecific, mitochondrial, encoded by ALAS1; located in mitochondrion
2. 2 5-amino-levulinate => 2 H2O + H+ + porphobilinogen (EC 4.2.1.24; PORPHOBILSYNTH-RXN)
   enzyme: Delta-aminolevulinic acid dehydratase, encoded by ALAD
3. H2O + 4 porphobilinogen => 4 ammonia + 4 H+ + hydroxymethylbilane (EC 2.5.1.61; OHMETHYLBILANESYN-RXN)
   enzyme: Porphobilinogen deaminase, encoded by HMBS
4. hydroxymethylbilane => H2O + uroporphyrinogen-III (EC 4.2.1.75; UROGENIIISYN-RXN)
   enzyme: Uroporphyrinogen-III synthase, encoded by UROS

Genes (5): ALAS2, ALAS1, ALAD, HMBS, UROS

Identifier: PWY-5189
Pathway class: Tetrapyrrole Biosynthesis
Evidence: computational, experimental

Summary:
Tetrapyrrole compounds include four rings of the pyrrole type, generally linked together by single-atom bridges between the α positions of the five-membered pyrrole rings. Tetrapyrroles usually function as a metal-binding cofactor in many important enzymes, proteins and pigments, such as heme, chlorophyll, cobalamine (vitamin B12), siroheme, and cofator F430.
